CACNA1B (Homo sapiens): relations recorded in HumanCyc
The pairs below are inferred automatically from reactions and complexes. Any citations are for those, not for the pair itself.

CACNA1B catalyses a step that follows the step catalysed by SLC24A1 [PMID 1309948, 2457808, 2844759, 5961668, 6218823, 8107964 and 56 more]; SLC8A3 [PMID 1309948, 1374913, 2457808, 2844759, 5961668, 6218823 and 54 more].
CACNA1B catalyses a step that precedes the step catalysed by SLC24A1 [PMID 1309948, 2457808, 2844759, 5961668, 6218823, 8107964 and 56 more]; SLC8A3 [PMID 1309948, 1374913, 2457808, 2844759, 5961668, 6218823 and 54 more].
CACNA1B controls transport of the chemical calcium(2+) [PMID 1309948, 2457808, 2844759, 5961668, 6218823, 8107964 and 49 more].